# 1-piperideine-2-carboxylate/1-pyrroline-2-carboxylate reductase [NAD(P)H]
EC 1.5.1.1
Class: Oxidoreductases > Acting on the CH-NH group of donors > With NAD+ or NADP+ as acceptor
Systematic name: L-pipecolate/L-proline:NAD(P)+ 2-oxidoreductase
Also called: Delta1-pyrroline-2-carboxylate reductase; DELTA1-pyrroline-2-carboxylate reductase; DELTA1-piperideine-2-carboxylate/1-pyrroline-2-carboxylate reductase (ambiguous); AbLhpI; pyrroline-2-carboxylate reductase; L-proline:NAD(P)+ 2-oxidoreductase

Reaction
* (1) L-pipecolate + NAD(P)+ = 1-piperideine-2-carboxylate + NAD(P)H + H+
* (2) L-proline + NAD(P)+ = 1-pyrroline-2-carboxylate + NAD(P)H + H+

Reactions in KEGG
* L-Pipecolate + NAD+ <=> Delta1-Piperideine-2-carboxylate + NADH + H+ (R02201)
* L-Pipecolate + NADP+ <=> Delta1-Piperideine-2-carboxylate + NADPH + H+ (R02203)
* L-Proline + NAD+ <=> 1-Pyrroline-2-carboxylate + NADH + H+ (R01246)
* L-Proline + NADP+ <=> 1-Pyrroline-2-carboxylate + NADPH + H+ (R01249)

Substrates
* L-pipecolate; NAD+; NADP+; L-proline

Products
* 1-piperideine-2-carboxylate; NADH; NADPH; H+; 1-pyrroline-2-carboxylate

Pathways
* Lysine degradation (map00310)
* Arginine and proline metabolism (map00330)
* Tropane, piperidine and pyridine alkaloid biosynthesis (map00960)
* Metabolic pathways (map01100)
* Microbial metabolism in diverse environments (map01120)

Comment
* The enzymes, characterized from the bacterium Azospirillum brasilense, is involved in trans-3-hydroxy-L-proline metabolism. In contrast to EC 1.5.1.21, 1-piperideine-2-carboxylate/1-pyrroline-2-carboxylate reductase (NADPH), which is specific for NADPH, this enzyme shows similar activity with NADPH and NADH.

Orthologs
* 1-piperideine-2-carboxylate/1-pyrroline-2-carboxylate reductase [NAD(P)H] (lhpI, K19743): Arabidopsis AT5G52810

History
* EC 1.5.1.1 created 1961, modified 2015

References
* MEISTER A et al. Enzymatic synthesis of L-pipecolic acid and L-proline. J Biol Chem 229:789-800 (1957) PMID:13502341
* Watanabe S et al. Identification and characterization of trans-3-hydroxy-l-proline dehydratase and Delta(1)-pyrroline-2-carboxylate reductase involved in trans-3-hydroxy-l-proline metabolism of bacteria. FEBS Open Bio 4:240-50 (2014) PMID:24649405
